MNXR130266: butyrate--acetoacetate CoA-transferase

Reaction: acetoacetyl-CoA (MNXM1103802) + 3-methylbutanoate (MNXM1137662) = 3-methylbutanoyl-CoA (MNXM1363975) + acetoacetate (MNXM729595)
Mass and charge balanced.
Compounds:
- acetoacetyl-CoA (MNXM1103802; chebi:57286), C25H36N7O18P3S, charge -4, SMILES CC(=O)CC(=O)SCCNC(=O)CCNC(=O)[C@H](O)C(C)(C)COP(=O)([O-])OP(=O)([O-])OC[C@H]1O[C@@H](N2C=NC3=C2N=CN=C3N)[C@H](O)[C@@H]1OP(=O)([O-])[O-]
- 3-methylbutanoate (MNXM1137662; chebi:48942), C5H9O2, charge -1, SMILES CC(C)CC(=O)[O-]
- 3-methylbutanoyl-CoA (MNXM1363975; chebi:57345), C26H40N7O17P3S, charge -4, SMILES CC(C)CC(=O)SCCNC(=O)CCNC(=O)[C@H](O)C(C)(C)COP(=O)([O-])OP(=O)([O-])OC[C@H]1O[C@@H](N2C=NC3=C2N=CN=C3N)[C@H](O)[C@@H]1OP(=O)([O-])[O-]
- acetoacetate (MNXM729595; chebi:13705), C4H5O3, charge -1, SMILES CC(=O)CC(=O)[O-]
EC numbers: 2.8.3.9 (butyrate--acetoacetate CoA-transferase)

The same reaction in each source database:
- SABIO-RK 11115: Acetoacetyl-CoA + Isovaleric acid = Acetoacetate + 3-Methylbutanoyl-CoA
